TGFB signaling via TAK1 pathway: Role in kidney fibrosis
TGF-β signaling via TAK1 pathway: Role in kidney fibrosis. Mary E. Choi, et al. Semin Nephrol. ;32(3):244-252. PMC3407377, Fig. 4

TAK1 activation of MKK3-p38 induces the expression of LC3, whereas JNK activation induces the expression and activation of Beclin 1. NF-kB directly interacts with Beclin 1 promoter region and enhances Beclin 1 transcription. TAK1 activation also leads to the activation of AMPK and inhibits mTOR activity resulting in induction of autophagy. Accumulating evidence indicates that activation of autophagy inhibits apoptosis and can function as a cytoprotective response.
